EC 2.3.1.271: L-glutamate-5-semialdehyde N-acetyltransferase

Reaction catalysed:
- L-glutamate 5-semialdehyde + acetyl-CoA = N-acetyl-L-glutamate 5-semialdehyde + CoA + H(+)
Comments:
- The enzyme, characterized from the yeast Saccharomyces cerevisiae Sigma1278b, N-acetylates L-glutamate-5-semialdehyde, an L-proline biosynthesis/utilization intermediate, into N-acetyl-L-glutamate 5-semialdehyde, an intermediate of L-arginine biosynthesis, under oxidative stress conditions.
- Its activity results in conversion of L-proline to L-arginine, and reduction in the concentration of L-glutamate 5-semialdehyde and its equilibrium partner, (S)-1-pyrroline-5-carboxylate, which has been linked to production of reactive oxygen species stress.
- The enzyme also acts on (S)-1-acetylazetidine-2-carboxylate, a toxic L-proline analog produced by some plants, resulting in its detoxification and conferring resistance on the yeast.
Class: Transferases (EC 2.-.-.-) > Acyltransferases (EC 2.3.-.-) > Transferring groups other than amino-acyl groups (EC 2.3.1.-)
Rhea reactions: L-glutamate 5-semialdehyde + acetyl-CoA = N-acetyl-L-glutamate 5-semialdehyde + CoA + H(+) (RHEA:48232)

Swiss-Prot proteins (2 in 2 organisms):
- Saccharomyces cerevisiae (Baker's yeast): MPR1 (E9P8D2)
- Schizosaccharomyces pombe (strain 972 / ATCC 24843) (Fission yeast): aca1 (Q09927)
